A Novel Metagenomic Short-Chain Dehydrogenase/Reductase Attenuates Pseudomonas aeruginosa Biofilm Formation and Virulence on Caenorhabditis elegans
A Novel Metagenomic Short-Chain Dehydrogenase/Reductase Attenuates Pseudomonas aeruginosa Biofilm Formation and Virulence on Caenorhabditis elegans . Patrick Bijtenhoorn, et al. PLoS One. 2011;6(10):e26278. PMC3202535, F7

A) Activity verified by HPLC-MS. The 3-oxo-group of the autoinducer is reduced to a 3-hydroxy-group. B) Proposed additional activity in the synthesis pathway of homoserine lactones. Due to the similarity of the verified substrate 3-oxo-C12-HSL to intermediates of the fatty acid cycle we propose the depicted additional activity.

Candidate Homo sapiens genes, from OCR of the figure and alias matching: NDUFAB1, CPAT1, DNAI7, LAS1L, LIMASI, HSD17B8
